Organism: Methylobacterium nodulans (strain LMG 21967 / CNCM I-2342 / ORS 2060)

Sub-pathway: L-leucine from 3-methyl-2-oxobutanoate
Step 1 of 4: 2-isopropylmalate synthase, gene leuA (Mnod_0953), UniProt B8IHS8, EC 2.3.3.13
  3-methyl-2-oxobutanoate + acetyl-CoA + H2O = (2S)-2-isopropylmalate + CoA + H(+) [RHEA:21524]
  Cofactors: Mn(2+)
  Location: Cytoplasm
  Evidence for the pathway: by sequence model

Pathway: L-leucine biosynthesis (amino-acid biosynthesis) in Methylobacterium nodulans (strain LMG 21967 / CNCM I-2342 / ORS 2060).
